Drug group: Fexapotide
KEGG drug group DG02956

[Members]
  D11247  Fexapotide (USAN/INN)
  D11248  Fexapotide triflutate (USAN)

[Comment]
  ATC code: G04CX04
